# Bco2, beta-carotene oxygenase 2 (Macaca mulatta)

Lipid-related gene in the LIPID MAPS Proteome Database (LMP013388). Gene ID 315644. UniProt A3KN98.

Synonyms: Bcdo2; Ab2-079;
Alternate names: beta,beta-carotene 9',10'-oxygenase; carotenoid 9',10' monoxygenase II; carotenoid 9',10' monooxygenase II; beta-carotene 9', 10'-dioxygenase 2;
Map Location: 8q23
Reactome pathways: Disease; Diseases associated with visual transduction; Retinoid metabolism and transport; Signal Transduction; Visual phototransduction
GO function: oxidoreductase activity, acting on single donors with incorporation of molecular oxygen, incorporation of two atoms of oxygen (IEA)
GO process: carotene catabolic process (IEA); carotenoid metabolic process (IEA); regulation of mitochondrial membrane potential (IEA); regulation of reactive oxygen species metabolic process (IEA)
GO component: mitochondrion (IEA)
Domains: Carotenoid oxygenase